Organism: Homo sapiens
Source: CellChatDB, pathway

Members (4):
- ROBO1, ROBO2, SLIT1, SLIT2

Category: SLIT